Pathway figure: PRPP riboswitches and their regulatory network
Paper: Tandem riboswitches form a natural Boolean logic gate to control purine metabolism in bacteria. Madeline E Sherlock, et al. eLife. 2018;7:e33908. PMC5912903, Figure 1
Candidate Homo sapiens genes, from OCR of the figure and alias matching: GC, GCA, UACA, PURB, PURA

Caption: (A) Comparison of the consensus sequence and secondary structure models for the guanidine-I riboswitch aptamer (subtype 1, left) and the aptamers for ppGpp (subtype 2a, middle; ME Sherlock, N Sudarsan, RR Breaker, manuscript submitted), and PRPP (subtype 2b, right). For sequence alignments of the 257 unique PRPP riboswitch aptamers in Stockholm format, see . (B) Consensus sequence and secondary structure model for the 127 unique examples of adjacent guanidine-PRPP aptamers that form the corresponding tandem riboswitch architecture. For sequence alignments of the tandem guanine- PRPP riboswitch aptamers in Stockholm format, see . (C) Only genes in the purine biosynthetic pathway that are necessary for the production of adenosine nucleotides are commonly associated with PRPP riboswitches.
